Relations of Homo sapiens CFAP45 in Comparative Toxicogenomics Database, through Pathway Commons
Pathway Commons computed the links between genes from records about chemicals. Many just mean that two genes share a chemical or a treatment in the cited papers.

CFAP45 has its expression controlled by TGFB1 [PMID 30165855].
CFAP45 is affected by 17beta-estradiol [PMID 30165855, 31614463, 32622090]; BKM120 [PMID 36139627]; MeIQx [PMID 20816883]; aflatoxin B1 [PMID 22100608]; atrazine [PMID 22378314]; diethylstilbestrol [PMID 19371625]; iron dichloride [PMID 35984750]; isotretinoin [PMID 20436886]; lead(0) [PMID 28903495]; paracetamol [PMID 26690555, 33387578]; sodium arsenite [PMID 34032870]; sotorasib [PMID 36139627]; trametinib [PMID 36139627]; valproic acid [PMID 28001369, 29154799].